L-methionine biosynthesis via de novo pathway in Chromobacterium violaceum (strain ATCC 12472 / DSM 30191 / JCM 1249 / CCUG 213 / NBRC 12614 / NCIMB 9131 / NCTC 9757 / MK)

Class: Amino-acid biosynthesis

Sub-pathway: L-methionine from L-homocysteine (MetE route)
Step 1 of 1: 5-methyltetrahydropteroyltriglutamate--homocysteine methyltransferase, gene metE (CV_3604), UniProt Q7NS23, EC 2.1.1.14
  5-methyltetrahydropteroyltri-L-glutamate + L-homocysteine = tetrahydropteroyltri-L-glutamate + L-methionine [RHEA:21196]
  Cofactors: Zn(2+)
  Function: Catalyzes the transfer of a methyl group from 5-methyltetrahydrofolate to homocysteine resulting in methionine formation.
  Evidence for the pathway: by sequence model

Sub-pathway: O-succinyl-L-homoserine from L-homoserine
Step 1 of 1: Homoserine O-succinyltransferase, gene metXS (CV_0786), UniProt Q7NZY3, EC 2.3.1.46
  L-homoserine + succinyl-CoA = O-succinyl-L-homoserine + CoA [RHEA:22008]
  Location: Cytoplasm
  Evidence for the pathway: by sequence model
